Connectivity map of 42 epidemiological, genetic and clinical variables showing different output such as prevalent AD, prevalent VD, prevalent CIND and control cases
Multi factorial interactions in the pathogenesis pathway of Alzheimer’s disease: a new risk charts for prevention of dementia. Federico Licastro, et al. Immun Ageing. 2010;7(Suppl 1):S4-S4. PMC3024878, F1
